Organism: Pelodictyon phaeoclathratiforme (strain DSM 5477 / BU-1)

Member: Bifunctional protein FolD, gene folD (Ppha_1205), UniProt B4SGR4, EC 1.5.1.5, 3.5.4.9
  (6R)-5,10-methylene-5,6,7,8-tetrahydrofolate + NADP(+) = (6R)-5,10-methenyltetrahydrofolate + NADPH [RHEA:22812]
  (6R)-5,10-methenyltetrahydrofolate + H2O = (6R)-10-formyltetrahydrofolate + H(+) [RHEA:23700]
  Function: Catalyzes the oxidation of 5,10-methylenetetrahydrofolate to 5,10-methenyltetrahydrofolate and then the hydrolysis of 5,10-methenyltetrahydrofolate to 10-formyltetrahydrofolate.
  Evidence for the pathway: by sequence model
Member: Serine hydroxymethyltransferase, gene glyA (Ppha_0727), UniProt B4SE31, EC 2.1.2.1
  (6R)-5,10-methylene-5,6,7,8-tetrahydrofolate + glycine + H2O = (6S)-5,6,7,8-tetrahydrofolate + L-serine [RHEA:15481]
  Cofactors: pyridoxal 5'-phosphate
  Location: Cytoplasm
  Function: Catalyzes the reversible interconversion of serine and glycine with tetrahydrofolate (THF) serving as the one-carbon carrier. This reaction serves as the major source of one-carbon groups required for the biosynthesis of purines, thymidylate, methionine, and other important biomolecules. Also exhibits THF-independent aldolase activity toward beta-hydroxyamino acids, producing glycine and aldehydes, via a retro-aldol mechanism.
  Evidence for the pathway: by sequence model

Pathway: tetrahydrofolate interconversion (one-carbon metabolism) in Pelodictyon phaeoclathratiforme (strain DSM 5477 / BU-1).
